Proteomic strategies for studying the mechanism of miRNA processing and miRNA-mediated translation repression
Proteomics for understanding miRNA biology. Tai-Chung Huang, et al. Proteomics. ;13(0):10.1002/pmic.201200339. PMC3715049, F1

Proteomic strategies for studying the mechanism of miRNA processing and miRNA-mediated translation repression. Genes encoding miRNAs are transcribed as pri-miRNAs by RNA polymerase II and processed by the microprocessor complex consisting of Drosha and DGCR8. This complex cleaves pri-miRNAs into ∼60–80 nt hairpin structures, called pre-miRNAs, which are transported out of nucleus by exportin-5. In the cytoplasm, Dicer associates with TRBP and excises the loop portion of pre-miRNAs generating double stranded mature miRNAs. These are loaded onto RNA interference silencing complex (RISC) consisting of Argonaute and TNRC6. Translation inhibition is brought about by base-pairing of guide strand miRNA to the 3′UTR of mRNA and interfering with translation initiation. Quantitative proteomics analyses encompass different categories of strategies including chemical labeling, metabolic labeling, label-free methods and targeted proteomics. Among them, iTRAQ and SILAC are the most frequently used. Along with various techniques in qualitative proteomics, these methods can enable not only characterization of the miRNA processing pathway components and their posttranslational modifications but also discovery of miRNA targets.

Text mining of the figure suggests these Homo sapiens genes: DROSHA, SRM, SCX
